Curated chemical-gene interactions, Comparative Toxicogenomics Database
Organism: Mus musculus

The compound results in decreased expression of mRNA:
- Bmi1, Ccne2, Chchd3, Chek1, Cideb, D1Ertd692, Elk1, Myb, Nampt, Nek3, Neurod4, Nop58, Nus1, Pklr, Ppp1r12a, Psip1, Rab34, Rnf19a, Rpl22l1, Top1, Xrcc5, Zfp429, Zfp52 (PMID 12929121)

The compound results in increased expression of mRNA:
- Ccng2, Cdkn1c, Ces3a, Cpb2, Ercc5, Fkbp3, Ier3, Itih2, Klrb1a, Nudt12, Prl2b1, Rras, Src, Trim68, Zfp385a (PMID 12929121)

The compound affects the localization of protein:
- App (PMID 18949129)

Interactions in context:
- the compound affects the reaction [APP protein affects the abundance of Calcium] (PMID 18949129)

Compound: 4-anisidine (MeSH C013813)
